Organism: Homo sapiens
Source: TCDB, family

Members (10):
1. DYNC2I1, IFT122, IFT27, IFT43, IFT46, IFT56, IFT74, IFT81, IFT88, WDR35

Category: Intraflagellar Transporter-A Complex (Ift-A)